Type: natural product

Targets:
1. EP300 lysine acetyltransferase [EP300] (inhibitor, inhibition; pIC50 4.6; human; PMID 15383533)
2. TRPV4 [TRPV4] (activator, activation; pEC50 5.2; human; PMID 31664615)

Ligand: curcumin